Interactions of Vpr with host cellular proteins

Organism: Homo sapiens
Source: Reactome R-HSA-176033

Vpr has been implicated in multiple processes during HIV-1 replication, including nuclear import of the pre-integration complex (PIC)(Heinzinger et al., 1994), apoptosis (Stewart et al., 1997) and induction of cell cycle G2/M arrest (He et al., 1995; Re et al., 1995; Zhao et al., 1996).
Interactions between Vpr and host nucleoporins (importin) appear to facilitate the nuclear import of the PIC (Popov et al., 1998; Vodicka et al., 1998) while interactions between Vpr the adenine nucleotide transporter (ANT) protein at the inner mitochondrial membrane may contribute to release of apoptosis factors by promoting permeabilization of the mitochondrial outer membrane (Jacotot et al., 2000).
Vpr induces cell cycle G2/M arrest by promoting hyperphosphorylation of Cdk1/Cdc2 (Re et al., 1995; Zhao et al., 1996). However, it is unclear which protein(s) Vpr interacts with to cause this effect. For recent reviews, see, (Li et al., 2005; Zhao, Bukrinsky, and Elder, 2005). Progression of cells from G2 phase of the cell cycle to mitosis is a tightly regulated cellular process that requires activation of the Cdk1/Cdc2 kinase, which determines onset of mitosis in all eukaryotic cells. The activity of Cdk1/Cdc2 is regulated in part by the phosphorylation status of tyrosine 15 (Tyr15) on Cdk1/Cdc2, which is phosphorylated by Wee1 kinase during late G2 and is rapidly dephosphorylated by the Cdc25 tyrosine phosphatase to trigger entry into mitosis. These Cdk1/Cdc2 regulators are the downstream targets of two well-characterized G2/M checkpoint pathways which prevent cells from entering mitosis when cellular DNA is damaged or when DNA replication is inhibited. It is clear that Vpr induces cell cycle G2/M arrest by promoting Tyr15 phosphorylation of Cdk1/Cdc2 both in human and fission yeast cells (Elder et al., 2000; Re et al., 1995; Zhao et al., 1996), which modulates host cell cycle machinery to benefit viral survival or replication. Although some aspects of Vpr-induced G2/M arrest resembles induction of host cellular checkpoints, increasing evidence suggests that Vpr induces cell cycle G2 arrest through a mechanism that is to some extent different from the classic G2/M checkpoints. One the unique features distinguishing Vpr-induced G2 arrest from the classic checkpoints is the role of phosphatase 2A (PP2A) in Vpr-induced G2 arrest (Elder, Benko, and Zhao, 2002; Elder et al., 2001; Masuda et al., 2000). Interestingly, PP2A is targeted by a number of other viral proteins including SV40 small T antigen, polyomavirus T antigen, HTLV Tax and adenovirus E4orf4. Thus an in-depth understanding of the molecular mechanisms underlying Vpr-induced G2 arrest will provide additional insights into the basic biology of cell cycle G2/M regulation and into the biological significance of this effect during host-pathogen interactions.
PMID: 10620603, 9582382, 10684278, 7474080, 7474100, 8041786, 11815283, 10958988, 11531413, 15817944, 9436978, 8709199, 16354571, 9188632

Part of: Host Interactions of HIV factors
Contains the pathways:
- Vpr-mediated induction of apoptosis by mitochondrial outer membrane permeabilization
- Vpr-mediated nuclear import of PICs

Participating genes (sub-pathways included) (37): AAAS, BANF1, HMGA1, KPNA1, NDC1, NUP107, NUP133, NUP153, NUP155, NUP160, NUP188, NUP205, NUP210, NUP214, NUP35, NUP37, NUP42, NUP43, NUP50, NUP54, NUP58, NUP62, NUP85, NUP88, NUP93, NUP98, POM121, POM121C, PSIP1, RAE1, RANBP2, SEC13, SEH1L, SLC25A4, SLC25A5, SLC25A6, TPR
HIV-1 M:B_HXB2R genes: gag, gag-pol, rev, vif, vpr, vpu